3-O-methyldopa (cpd22970) in ModelSEED biochemistry

formula C10H13NO4, charge 0, mass 211.0; SMILES COc1cc(C[C@H]([NH3+])C(=O)[O-])ccc1O; InChIKey PFDUUKDQEHURQC-ZETCQYMHSA-N

Synonyms: 3-methoxy-L-tyrosine; 3-methoxydopa; 3-methoxytyrosine; L-3-O-methyl-DOPA; L-3-methoxy-4-hydroxyphenylalanine; L-3-methoxytyrosine; L-4-hydroxy-3-methoxyphenylalanine; vanilalanine

MetaCyc CPD-11496

Formed in:
- S-Adenosyl-L-methionine + L-Dopa <=> S-Adenosyl-homocysteine + H+ + 3-O-methyldopa (rxn19266, EC 2.1.1.6)
Consumed in:
- 2-Oxoglutarate + 3-O-methyldopa <=> L-Glutamate + 3-methoxy-4-hydroxyphenylpyruvate (rxn21169)